Pathway figure: Pathway and inhibitors of peptidoglycan synthesis in S
Paper: FemABX Peptidyl Transferases: a Link between Branched-Chain Cell Wall Peptide Formation and β-Lactam Resistance in Gram-Positive Cocci. S. Rohrer, et al. Antimicrob Agents Chemother. 2003 Mar;47(3):837-846. PMC149326, F1
Automatic matches of the figure's words to Homo sapiens gene names (unchecked): CAVIN4, TRIM54

Caption: Pathway and inhibitors of peptidoglycan synthesis in S. aureus (adapted in part from references and ). (I) The assembly of the lipid II precursor is universal for eubacteria; the MurA reaction is the first step committed to peptidoglycan synthesis (, ). (II) The interpeptide is synthesized on the membrane-bound precursor. (III and IV) Extracellular steps catalyzed by transglycosylases and transpeptidases (PBPs) lead to mature peptidoglycan.
